Pathway figure: Statins modulate DAMP-induced MAPK signalling to attenuate inflammation
Paper: Molecular and Immunomodulatory Mechanisms of Statins in Inflammation and Cancer Therapeutics with Emphasis on the NF-κB, NLRP3 Inflammasome, and Cytokine Regulatory Axes. Sara Khan, et al. Int J Mol Sci. 2025 Sep;26(17). PMC12428962, F6

Caption: Statins modulate DAMP-induced MAPK signalling to attenuate inflammation. This figure illustrates how DAMPs (1), through binding TLRs (2), can also activate key MAPK families (ERK1/2, JNK, p38) (5) in immune cells, leading to upregulation of pro-inflammatory cytokines and chemokines. Statins exert anti-inflammatory effects primarily by inhibiting the mevalonate pathway, which reduces GTPase prenylation (3) and subsequently dampens MAPK activation (4), thereby attenuating all downstream signalling and inflammatory outcomes (6) as shown above
